Pathway: galactose metabolism
Organism: Streptococcus pneumoniae (strain ATCC BAA-255 / R6)

Class: Carbohydrate metabolism

Member: Galactokinase, gene galK (spr1668), UniProt Q8DNK7, EC 2.7.1.6
  alpha-D-galactose + ATP = alpha-D-galactose 1-phosphate + ADP + H(+) [RHEA:13553]
  Location: Cytoplasm
  Evidence for the pathway: by sequence model
Member: Galactose-1-phosphate uridylyltransferase 1, gene galT1 (spr1648), UniProt Q8DNL8, EC 2.7.7.12
  alpha-D-galactose 1-phosphate + UDP-alpha-D-glucose = alpha-D-glucose 1-phosphate + UDP-alpha-D-galactose [RHEA:13989]
  Location: Cytoplasm
Member: Galactose-1-phosphate uridylyltransferase 2, gene galT2 (spr1667), UniProt Q8DNK8, EC 2.7.7.12
  alpha-D-galactose 1-phosphate + UDP-alpha-D-glucose = alpha-D-glucose 1-phosphate + UDP-alpha-D-galactose [RHEA:13989]
  Location: Cytoplasm
